Organism: Mus musculus
Assembly: Heterodimer

Components:
Rxra (Retinoic acid receptor RXR-alpha, UniProt P28700), 1 copy
Nr1h3 (Oxysterols receptor LXR-alpha, UniProt Q9Z0Y9), 1 copy

Ligands: 9-cis-retinoic acid (CHEBI:50648); oxysterol (CHEBI:53030)
PDB structures: 2acl, 3fal, 3fc6
Evidence: biological system reconstruction evidence by experimental evidence from mixed species used in manual assertion (ECO:0005543)
References: PMID 7744246, PMID 19167885, PMID 25271621, PMID 18800767, PMID 16107141

Complex: RXRalpha-LXRalpha nuclear hormone receptor complex
Complex Portal accession: CPX-708
Also called: NR2B1-NR1H3 complex

Member of the nuclear receptor (NR) family of ligand-regulated transcription factor complexes controlling the expression of numerous genes with a role in cellular differentiation, proliferation and apoptosis. Key modulator of macrophage cholesterol homeostasis and immune responses. Liver X receptors (LXR) function as lipid-activated transcription factors that mediate cholesterol, glucose and lipid metabolism and reverse cholesterol transport. The 9-cis retinoic acid receptor (retinoid X receptor, RXR) is an important member of the nuclear receptor family because it forms heterodimers with many other receptors, including the all-trans retinoic acid receptor (RAR). The effects of ligands on LXR, RXR, and other NRs are mediated through the ligand-binding domain (LBD). RXRA-LXRA is a permissive receptor that can be activated by the ligands of either partner. Upon ligand binding, the LBD undergoes a conformational change that results in the release of corepressors, the recruitment of coactivators, and the activation of transcription.

Properties: All RXR heterodimers cooperatively bind response elements composed of two hexameric half-sites arranged in a direct repeat configuration with characteristic inter-half-site spacings of 1-5 base-pairs (known as DR1-DR5, respectively), giving the complex specificity for a 12-mer motif. DR motifs are asymmetric and can be read in one direction only. RXR-LXR complexes preferentially bind DR4. RXR and partner NR first dimerize, then bind to the DNA which involves polar functional groups in the minor grooves of DNA, as well as a well-ordered hydration spine associating with the DNA structure. A minor groove compression at the protein-protein junction is also electrostatically favorable. RXR-LXR complexes preferentially bind DR4. RXR and partner NR first dimerize, then bind to the DNA which involves polar functional groups in the minor grooves of DNA, as well as a well-ordered hydration spine associating with the DNA structure. A minor groove compression at the protein-protein junction is also electrostatically favorable. The LBDs share a common, mainly alpha-helical, fold that embeds a hydrophopic ligand-binding pocket. Ligands can affect the conformation of the ligand-dependent activation function 2 (AF-2) residing in the C-terminal alpha helix. An agonist allows this alpha helix to cover the ligand-binding pocket, thereby providing one of the sides in the coactivator-binding pocket. Conversely, an antagonist induces a conformation change blocking the coactivator-binding site and/or leading to recruitment of corepressors.

Gene Ontology: hormone-mediated signaling pathway (GO:0009755); retinoic acid binding (GO:0001972); oxysterol binding (GO:0008142); DNA-binding transcription factor activity, RNA polymerase II-specific (GO:0000981); mRNA transcription from RNA polymerase II promoter (GO:0042789); RNA polymerase II transcription factor complex (GO:0090575); retinoic acid-responsive element binding (GO:0044323); positive regulation of transcription from RNA polymerase II promoter (GO:0045944)